Regulon: YdfH regulon
Species: Escherichia coli K-12 MG1655
Database: RegulonDB 14.5
Description: YdfH belongs to the GntR transcription factor family for which the consensus sequence is reported to be tnGTnnnACna. Although only one site was determined in a gel shift assay, it is possible that YfdH binds as a complex of flanking regions of the core sequence (-65 to -50) YdfH is not a global repressor, and few genes are repressed by YdfH.
Encoded by: rspR
Also called: RspR; YdfH
Active forms: YdfH
Regulator type: transcription factor
Targets: 2 genes (0 activated, 2 repressed, 0 both)
Site symmetry: inverted-repeat
Sequences: binding site in capitals, flanks in lower case

Regulated transcription units and genes:
- rspA-rspB (promoter rspAp): rspA, mandelate racemase/muconate lactonizing enzyme family protein RspA; rspB, putative zinc-binding dehydrogenase RspB
    repressor, site ttcgatctttATACTTGTATggtagtagct at -35.0 from the transcription start; strong evidence (binding of purified proteins; gene expression analysis). PMID 22972332, 34220787
